MNXR115081: protein-glutamine gamma-glutamyltransferase

Reaction: L-glutamine residue (MNXM729170) + a [protein]-L-lysine (MNXM729235) = NH4(+) (MNXM729302) + N(6)-(5-glutamyl)-lysine residues (MNXM742187)
Mass and charge balanced.
Compounds:
- L-glutamine residue (MNXM729170; chebi:30011), C5H8N2O2*2, charge 0, SMILES [*]N[C@@H](CCC(N)=O)C([*])=O
- a [protein]-L-lysine (MNXM729235; metacycM:Protein-L-lysine), C6H13N2O*2, charge 1, SMILES [*]N[C@@H](CCCC[NH3+])C([*])=O
- NH4(+) (MNXM729302; chebi:28938), H4N, charge 1, SMILES [H][N+]([H])([H])[H]
- N(6)-(5-glutamyl)-lysine residues (MNXM742187; chebi:138370), C11H17N3O3*4, charge 0, SMILES [*]N[C@@H](CCCCNC(=O)CC[C@H](N[*])C([*])=O)C([*])=O
EC numbers: 2.3.2.13 (protein-glutamine gamma-glutamyltransferase)

The same reaction in each source database:
- MetaCyc 2.3.2.13-RXN: a [protein]-L-glutamine + a [protein]-L-lysine => a protein with an N6-(gamma-glutamyl)-L-lysine crosslink + ammonium
